MNXR96032: R group artificial flux

Reaction: 2 (6Z,9Z,12Z,15Z,18Z,21Z)-tetracosahexaenoyl-CoA (MNXM1104667) [side 1] + 6 FADH2 (MNXM1105762) [side 2] + CoA (MNXM727276) [side 2] + 6 NADPH (MNXM738702) [side 2] = 6 FAD (MNXM1364149) [side 2] + 3 R group 5 Coenzyme A (MNXM162709) [side 1] + 6 NADP(+) (MNXM5) [side 2]
Not balanced or not checked. Transport between compartments.

The same reaction in each source database:
- BiGG ARTFR57_cho (R group artificial flux): 3 Flavin adenine dinucleotide oxidized [mitochondrion] + 3 Nicotinamide adenine dinucleotide phosphate [mitochondrion] + 1.5 R group 5 Coenzyme A [cytosol] = 0.5 Coenzyme A [mitochondrion] + 3 Flavin adenine dinucleotide reduced [mitochondrion] + 3 H+ [mitochondrion] + 3 Nicotinamide adenine dinucleotide phosphate - reduced [mitochondrion] + Tetracosahexaenoyl coenzyme A [cytosol]
